7,8-dihydrobiopterin
Homo sapiens, Comparative Toxicogenomics Database, MeSH C017226

Interactions in context:
- APP gene mutant form results in increased abundance of 7,8-dihydrobiopterin (PMID 22886847)
- GW 501516 inhibits the reaction [APP gene mutant form results in increased abundance of 7,8-dihydrobiopterin] (PMID 22886847)
- 7,8-dihydrobiopterin promotes the reaction [NOS3 protein results in increased abundance of Superoxides] (PMID 19011239)
